Ascorbate and aldarate metabolism in Corynebacterium striatum
Subsystem of iCstr1197FB23 (BioModels MODEL2304270003), a genome-scale metabolic model of Corynebacterium striatum. It holds 1 reaction.

1. Myo-Inositol:oxygen oxidoreductase (INOSTO), EC 1.13.99.1
   Myo-Inositol + O2 <=> D-Glucuronate + H2O + H+  (default)
   Rhea 23696, 23697; KEGG R01184; MetaNetX MNXR100839